SynGO synapse annotation of Sdc2
Organism: Rattus norvegicus
Type: Gene Ontology causal activity model
Rationale: Fig. 7 shows the localization of Syndecan-2 at the synaptic membranes both at the pre- and postsynaptic side. Fig. 8 shows an almost symmetric distribution of immunogold particles. Although peaking at the synaptic membrane, syndecan-2 labeling extends deeper into the presynaptic than the postsynaptic side. "integral component .." was inferred from transmembrane topology of Syndecan-2. Experimental description: "For electron microscopy, pentobarbital-anesthetized (60 mg/kg) male Sprague-Dawley rats (250-350 g) were perfused intraaortically with mixed aldehyde fixatives..." (p.140)
Gene products: Sdc2

Annotated activities:
1. activity of Sdc2 [electron microscopy, immunodetection assay: PMID 9660869]
   occurs in: postsynaptic membrane (part of glutamatergic synapse (part of brain)) [PMID 9660869]